A drug

Properties
* Formula: (C19H34N2O3S)2. C4H4O4
* Exact mass: 856.4690
* Mol weight: 857.18

Efficacy
* Antiarrhythmic

Name of this drug: Artilide fumarate (USAN)
KEGG drug D02992

Comment
* Sematilide derivative

Cross-references
* CAS: 133267-20-6
* PubChem: 17397148
* LigandBox: D02992
